Schematic presentation of butein-mediated signaling transduction modulation
Butein inhibits metastatic behavior in mouse melanoma cells through VEGF expression and translation-dependent signaling pathway regulation. Yu-Wei Lai, et al. BMC Complement Altern Med. 2015;15:445. PMC4687249, Fig. 7

Possible Homo sapiens genes, matched automatically to the figure's text: AKT2, VEGFC, RPS6KB2, AKT1, VEGFA, RPS6KB1, PGF, VEGFB, AKT3, VEGFD
